Text mining of the figure suggests these Homo sapiens genes: AVP, POMC, IL18, TNF
Text mining of the figure suggests these Mus musculus genes: crf, Avp, Pomc, Il18, Il1, Tnf

Caption: Alcohol’s effects on the hypothalamic–pituitary–adrenal (HPA) axis and the stress response. Alcohol can stimulate neurons in the paraventricular nucleus (PVN) of the hypothalamus to release corticotropin-releasing factor (CRF) and arginine vasopressin (AVP). Stress sensed in the amygdala also elicits a similar activation of this stress response pathway. In the anterior pituitary, CRF stimulates the production of proopiomelanocortin (POMC), which serves as the prohormone for adrenocorticotropic hormone (ACTH). AVP potentiates the effects of CRF on ACTH release from the anterior pituitary. ACTH stimulates cells of the cortical portion of adrenal glands to produce and release glucocorticoid hormones (i.e., cortisol). High levels of glucocorticoids inhibit CRF and ACTH release through a negative feedback by binding to glucocortiocoid receptors (GRs) and mineralocorticoid receptors (MRs) in various brain regions. Neurons in the arcuate nucleus of the hypothalamus release β-endorphin (BEP), which also regulates CRF release. BEP also acts on the autonomous nervous system and inhibits the sympathetic nervous system (SNS) stress response. CRF, ACTH, and glucocorticoids also act on different organs of the immune system and stimulate cytokine production and release into the general circulation. These cytokines then reach the brain where they trigger a neuroimmune response that sensitizes the stress-response pathway. Acute exposure to alcohol stimulates the HPA-axis stress response and induces suppression of cytokine production. In contrast, chronic exposure to alcohol induces a blunted HPA-axis stress response characterized by an absence of negative feedback control of this pathway and an increase in proinflammatory cytokines, such as interleukin-6 (IL-6) and tumor necrosis factor alpha (TNFα), leading to stress intolerance, immune dysfunction and alcohol use disorder.
Paper: Pathophysiology of the Effects of Alcohol Abuse on the Endocrine System. Nadia Rachdaoui, et al. Alcohol Res. 2017;38(2):255-276. PMC5513689, F1
Pathway figure: Alcohol’s effects on the hypothalamic–pituitary–adrenal (HPA) axis and the stress response
